Type: synthetic organic

Targets:
- H1 receptor [HRH1] (agonist; pKi 6.0; human; PMID 26084539)
- H2 receptor [HRH2] (agonist; pKi 6.0; human; PMID 26084539)
- H3 receptor [HRH3] (agonist; pKi 6.3; human; PMID 26084539)
- H4 receptor [HRH4] (agonist, selective; pKi 7.9; human; PMID 26084539)

Ligand: ST-1006